Nagk (MGI:MGI:1860418)
Organism: Mus musculus
Type: Gene Ontology causal activity model

Annotated activities:
- Nagk has N-acetylglucosamine kinase activity [direct assay: PMID 10824116]
- Nagk has N-acylmannosamine kinase activity [direct assay: PMID 10824116]
- Nagk acts causally upstream of or within N-acetylglucosamine catabolic process [direct assay: PMID 10824116]